8-hydroxyloxapine
Homo sapiens, Comparative Toxicogenomics Database, MeSH C035233

Interactions in context:
- CYP1A2 results in increased chemical synthesis of 8-hydroxyloxapine (PMID 21826677)
